Curated chemical-gene interactions, Comparative Toxicogenomics Database (part 4 of 5)
Organism: Rattus norvegicus

- [[lead acetate results in increased abundance of the compound] which affects dendritic spine development] which results in decreased dendritic spine, in Dentate Gyrus (PMID 39947421)
- asarone inhibits the reaction [[lead acetate results in increased abundance of the compound] which results in decreased dendritic spine development], in CA1 Region, Hippocampal, Dentate Gyrus, Neurons, Dendrites (PMID 27936013)
- [lead acetate results in increased abundance of the compound] which affects dendritic spine development, in CA1 Region, Hippocampal (PMID 39947421)
- [lead acetate results in increased abundance of the compound] which affects dendritic spine development, in CA3 Region, Hippocampal (PMID 39947421)
- [lead acetate results in increased abundance of the compound] which affects dendritic spine development, in Dentate Gyrus (PMID 39947421)
- [lead acetate results in increased abundance of the compound] which results in decreased dendritic spine development, in CA1 Region, Hippocampal, Dentate Gyrus, Neurons, Dendrites (PMID 27936013)
- [lead acetate results in increased abundance of the compound] which results in decreased dendritic spine maintenance, in CA1 Region, Hippocampal, Pyramidal Cells (PMID 30738087)
- [lead acetate results in increased abundance of the compound] which results in decreased dendritic spine maintenance, in Dentate Gyrus, Pyramidal Cells (PMID 30738087)
- Acetylcysteine inhibits the reaction [[the compound results in increased detection of oxidative stress] which results in increased abundance of Malondialdehyde], in Brain (PMID 34816377)
- [Aluminum co-treated with the compound co-treated with Mercury co-treated with Manganese co-treated with Selenium] results in increased detection of oxidative stress, in Cerebral Cortex (PMID 37415728)
- [[Aluminum co-treated with the compound co-treated with Mercury co-treated with Manganese co-treated with Selenium] results in increased detection of oxidative stress] which results in increased abundance of Nitric Oxide, in Cerebral Cortex (PMID 37415728)
- [Aluminum co-treated with the compound co-treated with Mercury co-treated with Manganese co-treated with Zinc co-treated with Selenium] results in increased detection of oxidative stress, in Cerebellum (PMID 37415728)
- [[Aluminum co-treated with the compound co-treated with Mercury co-treated with Manganese co-treated with Zinc co-treated with Selenium] results in increased detection of oxidative stress] which results in increased abundance of Malondialdehyde, in Cerebellum (PMID 37415728)
- [Aluminum co-treated with the compound co-treated with Mercury co-treated with Manganese] results in increased detection of oxidative stress, in Cerebellum (PMID 37415728)
- [Aluminum co-treated with the compound co-treated with Mercury co-treated with Manganese] results in increased detection of oxidative stress, in Cerebral Cortex (PMID 37415728)
- [[Aluminum co-treated with the compound co-treated with Mercury co-treated with Manganese] results in increased detection of oxidative stress] which results in increased abundance of Malondialdehyde, in Cerebellum (PMID 37415728)
- [[Aluminum co-treated with the compound co-treated with Mercury co-treated with Manganese] results in increased detection of oxidative stress] which results in increased abundance of Malondialdehyde, in Cerebral Cortex (PMID 37415728)
- [[Aluminum co-treated with the compound co-treated with Mercury co-treated with Manganese] results in increased detection of oxidative stress] which results in increased abundance of Nitric Oxide, in Cerebellum (PMID 37415728)
- [[Aluminum co-treated with the compound co-treated with Mercury co-treated with Manganese] results in increased detection of oxidative stress] which results in increased abundance of Nitric Oxide, in Cerebral Cortex (PMID 37415728)
- [lead acetate results in increased abundance of the compound] which results in increased detection of oxidative stress, in Brain (PMID 35398025)
- the compound results in increased detection of oxidative stress, in Plasma (PMID 26612503)
- the compound results in increased detection of oxidative stress, in Brain (PMID 34816377)
- [the compound results in increased detection of oxidative stress] which results in increased abundance of Malondialdehyde, in Brain (PMID 34816377)
- 3-nitropropionic acid promotes the reaction [[[lead acetate results in increased abundance of the compound] which results in increased drinking behavior] which results in increased uptake of Ethanol] (PMID 31550440)
- Amitrole inhibits the reaction [[[lead acetate results in increased abundance of the compound] which results in increased drinking behavior] which results in increased uptake of Ethanol] (PMID 31550440)
- Cyanamide promotes the reaction [[[lead acetate results in increased abundance of the compound] which results in increased drinking behavior] which results in increased uptake of Ethanol] (PMID 31550440)
- [lead acetate results in increased abundance of the compound] which results in increased drinking behavior (PMID 31550440)
- [[lead acetate results in increased abundance of the compound] which results in increased drinking behavior] which results in increased uptake of Ethanol (PMID 31550440)
- [the compound co-treated with Cadmium co-treated with Mercury co-treated with Arsenic] affects drinking behavior (PMID 37676925)
- [Selenium co-treated with Zinc] inhibits the reaction [[the compound co-treated with Cadmium co-treated with Mercury co-treated with Arsenic] affects drinking behavior] (PMID 37676925)
- Selenium inhibits the reaction [[the compound co-treated with Cadmium co-treated with Mercury co-treated with Arsenic] affects drinking behavior] (PMID 37676925)
- Zinc inhibits the reaction [[the compound co-treated with Cadmium co-treated with Mercury co-treated with Arsenic] affects drinking behavior] (PMID 37676925)
- [lead acetate results in increased abundance of the compound] which results in decreased endoplasmic reticulum organization, in Hippocampus, Neurons (PMID 30905827)
- [lead acetate results in increased abundance of the compound] which results in increased exosomal secretion, in Urine (PMID 36840722)
- [[lead acetate results in increased abundance of the compound] which results in increased exosomal secretion] which results in increased expression of CD63 protein, in Urine (PMID 36840722)
- [[lead acetate results in increased abundance of the compound] which results in increased exosomal secretion] which results in increased expression of TSG101 protein, in Urine (PMID 36840722)
- [lead acetate results in increased abundance of the compound] which results in increased extracellular exosome assembly, in T-Lymphocytes (PMID 36840722)
- [the compound co-treated with Cadmium co-treated with Mercury co-treated with Arsenic] affects feeding behavior (PMID 37676925)
- [Selenium co-treated with Zinc] inhibits the reaction [[the compound co-treated with Cadmium co-treated with Mercury co-treated with Arsenic] affects feeding behavior] (PMID 37676925)
- Selenium inhibits the reaction [[the compound co-treated with Cadmium co-treated with Mercury co-treated with Arsenic] affects feeding behavior] (PMID 37676925)
- Zinc inhibits the reaction [[the compound co-treated with Cadmium co-treated with Mercury co-treated with Arsenic] affects feeding behavior] (PMID 37676925)
- [lead acetate results in increased abundance of the compound] which results in increased ferroptosis, in Choroid Plexus, Epithelial Cells, Cell Line, Transformed (PMID 36642386)
- [lead acetate results in increased abundance of the compound] which results in decreased gap junction channel activity, in Myocytes, Cardiac, Cell Line (PMID 33242459)
- [Arsenic co-treated with the compound] results in decreased glucose homeostasis, in Blood (PMID 22354675)
- [[Arsenic co-treated with the compound] results in decreased glucose homeostasis] which results in increased abundance of Blood Glucose, in Blood (PMID 22354675)
- Grape Seed Proanthocyanidins inhibits the reaction [the compound results in decreased glutamate-cysteine ligase activity], in Lung (PMID 29630945)
- the compound results in decreased glutamate-cysteine ligase activity, in Lung (PMID 29630945)
- Grape Seed Proanthocyanidins inhibits the reaction [the compound results in decreased glutathione biosynthetic process], in Lung (PMID 29630945)
- [lead acetate results in increased abundance of the compound] which results in decreased glutathione biosynthetic process, in Cerebral Cortex, Microglia, Cells, Cultured, Intracellular Space (PMID 30476502)
- the compound results in decreased glutathione biosynthetic process, in Lung (PMID 29630945)
- Ascorbic Acid inhibits the reaction [[[lead acetate results in increased abundance of the compound] which affects glutathione metabolic process] which results in decreased abundance of Glutathione], in Cerebellum, Synaptosomes (PMID 32407874)
- Deferoxamine inhibits the reaction [[[lead acetate results in increased abundance of the compound] which affects glutathione metabolic process] which results in decreased abundance of Glutathione], in Cochlea, Spiral Ganglion, Neurons, Cells, Cultured (PMID 39276841)
- ferrostatin-1 inhibits the reaction [[[lead acetate results in increased abundance of the compound] which affects glutathione metabolic process] which results in decreased abundance of Glutathione], in Cochlea, Spiral Ganglion, Neurons, Cells, Cultured (PMID 39276841)
- [lead acetate results in increased abundance of the compound] which affects glutathione metabolic process, in Cerebellum, Synaptosomes (PMID 32407874)
- [lead acetate results in increased abundance of the compound] which affects glutathione metabolic process, in Serum (PMID 35752206)
- [lead acetate results in increased abundance of the compound] which affects glutathione metabolic process, in Brain (PMID 35307918)
- [lead acetate results in increased abundance of the compound] which affects glutathione metabolic process, in Choroid Plexus, Epithelial Cells, Cell Line, Transformed (PMID 36642386)
- [lead acetate results in increased abundance of the compound] which affects glutathione metabolic process, in Cochlea, Spiral Ganglion, Neurons, Cells, Cultured (PMID 39276841)
- [[lead acetate results in increased abundance of the compound] which affects glutathione metabolic process] which results in decreased abundance of Glutathione, in Cerebellum, Synaptosomes (PMID 32407874)
- [[lead acetate results in increased abundance of the compound] which affects glutathione metabolic process] which results in decreased abundance of Glutathione, in Serum (PMID 35752206)
- [[lead acetate results in increased abundance of the compound] which affects glutathione metabolic process] which results in decreased abundance of Glutathione, in Brain (PMID 35307918)
- [[lead acetate results in increased abundance of the compound] which affects glutathione metabolic process] which results in decreased abundance of Glutathione, in Choroid Plexus, Epithelial Cells, Cell Line, Transformed (PMID 36642386)
- [[lead acetate results in increased abundance of the compound] which affects glutathione metabolic process] which results in decreased abundance of Glutathione, in Cochlea, Spiral Ganglion, Neurons, Cells, Cultured (PMID 39276841)
- [the compound co-treated with Cadmium co-treated with Mercury co-treated with Arsenic] affects glutathione metabolic process, in Liver (PMID 37676925)
- [[the compound co-treated with Cadmium co-treated with Mercury co-treated with Arsenic] affects glutathione metabolic process] which results in decreased abundance of Glutathione, in Liver (PMID 37676925)
- [Selenium co-treated with Zinc] inhibits the reaction [[[the compound co-treated with Cadmium co-treated with Mercury co-treated with Arsenic] affects glutathione metabolic process] which results in decreased abundance of Glutathione], in Liver (PMID 37676925)
- Selenium inhibits the reaction [[[the compound co-treated with Cadmium co-treated with Mercury co-treated with Arsenic] affects glutathione metabolic process] which results in decreased abundance of Glutathione], in Liver (PMID 37676925)
- Silybin inhibits the reaction [[[lead acetate results in increased abundance of the compound] which affects glutathione metabolic process] which results in decreased abundance of Glutathione], in Serum (PMID 35752206)
- Zinc inhibits the reaction [[[the compound co-treated with Cadmium co-treated with Mercury co-treated with Arsenic] affects glutathione metabolic process] which results in decreased abundance of Glutathione], in Liver (PMID 37676925)
- [Aluminum co-treated with the compound co-treated with Mercury co-treated with Manganese] results in decreased glutathione peroxidase activity, in Cerebral Cortex (PMID 37415728)
- Ascorbic Acid inhibits the reaction [[lead acetate results in increased abundance of the compound] which results in decreased glutathione peroxidase activity], in Cerebellum, Synaptosomes (PMID 32407874)
- [lead acetate results in increased abundance of the compound] which results in decreased glutathione peroxidase activity, in Cerebellum, Synaptosomes (PMID 32407874)
- the compound results in decreased glutathione transferase activity, in Liver (PMID 39270966)
- the compound results in increased histone acetylation, in Hippocampus (PMID 24291742)
- the compound inhibits the reaction [[EZH2 protein results in increased histone H3-K27 trimethylation] which results in decreased expression of HDAC2 protein], in PC12 Cells (PMID 29301062)
- the compound inhibits the reaction [[EZH2 protein results in increased histone H3-K27 trimethylation] which results in decreased expression of HDAC2 protein], in Hippocampus (PMID 29301062)
- the compound results in decreased histone H3-K27 trimethylation, in PC12 Cells (PMID 29301062)
- Grape Seed Proanthocyanidins inhibits the reaction [the compound results in increased inflammatory response], in Lung (PMID 29630945)
- the compound results in increased inflammatory response, in Lung (PMID 29630945)
- [Arsenic co-treated with the compound] results in increased intestinal D-glucose absorption, in Intestines (PMID 22354675)
- [lead acetate results in increased lead ion transport] which results in increased abundance of the compound, in Testis (PMID 34051273)
- [lead acetate results in increased abundance of the compound] which affects learning (PMID 39947421)
- [lead acetate results in increased abundance of the compound] which results in decreased learning (PMID 33978298)
- the compound affects learning (PMID 33223335, 37244597)
- [the compound co-treated with Dietary Fats] affects learning (PMID 37244597)
- Resveratrol inhibits the reaction [[lead acetate results in increased abundance of the compound] which results in decreased learning] (PMID 33978298)
- asarone inhibits the reaction [[lead acetate results in increased abundance of the compound] which results in decreased learning or memory], in Hippocampus (PMID 27936013)
- [lead acetate results in increased abundance of the compound] which results in decreased learning or memory, in Hippocampus (PMID 27936013, 29476096)
- the compound results in increased leukocyte migration involved in inflammatory response, in Urinary Bladder (PMID 35498220)
- Ascorbic Acid inhibits the reaction [[[lead acetate results in increased abundance of the compound] which affects lipid catabolic process] which results in increased abundance of Thiobarbituric Acid Reactive Substances], in Cerebellum, Synaptosomes (PMID 32407874)
- Grape Seed Proanthocyanidins inhibits the reaction [the compound results in increased lipid catabolic process], in Lung (PMID 29630945)
- [lead acetate results in increased abundance of the compound] which affects lipid catabolic process, in Cerebellum, Synaptosomes (PMID 32407874)
- [lead acetate results in increased abundance of the compound] which affects lipid catabolic process, in Brain (PMID 35307918, 35398025)
- [lead acetate results in increased abundance of the compound] which affects lipid catabolic process, in Serum (PMID 35752206)
- [[lead acetate results in increased abundance of the compound] which affects lipid catabolic process] which results in increased abundance of Malondialdehyde, in Brain (PMID 35307918, 35398025)
- [[lead acetate results in increased abundance of the compound] which affects lipid catabolic process] which results in increased abundance of Malondialdehyde, in Serum (PMID 35752206)
- [[lead acetate results in increased abundance of the compound] which affects lipid catabolic process] which results in increased abundance of Thiobarbituric Acid Reactive Substances, in Cerebellum, Synaptosomes (PMID 32407874)
- the compound results in increased lipid catabolic process, in Lung (PMID 29630945)
- Silybin inhibits the reaction [[[lead acetate results in increased abundance of the compound] which affects lipid catabolic process] which results in increased abundance of Malondialdehyde], in Serum (PMID 35752206)
- Deferoxamine inhibits the reaction [[lead acetate results in increased abundance of the compound] which results in increased lipid oxidation], in Cochlea, Spiral Ganglion, Neurons, Cells, Cultured (PMID 39276841)
- ferrostatin-1 inhibits the reaction [[lead acetate results in increased abundance of the compound] which results in increased lipid oxidation], in Cochlea, Spiral Ganglion, Neurons, Cells, Cultured (PMID 39276841)
- [lead acetate results in increased abundance of the compound] which results in increased lipid oxidation, in Choroid Plexus, Epithelial Cells, Cell Line, Transformed (PMID 36642386)
- [lead acetate results in increased abundance of the compound] which results in increased lipid oxidation, in Cochlea, Spiral Ganglion, Neurons, Cells, Cultured (PMID 39276841)
- [[lead acetate results in increased abundance of the compound] which results in increased lipid oxidation] which results in increased abundance of Malondialdehyde, in Choroid Plexus, Epithelial Cells, Cell Line, Transformed (PMID 36642386)
- [the compound co-treated with Cadmium co-treated with Mercury co-treated with Arsenic] results in increased lipid oxidation, in Liver (PMID 37676925)
- [[the compound co-treated with Cadmium co-treated with Mercury co-treated with Arsenic] results in increased lipid oxidation] which results in increased abundance of Malondialdehyde, in Liver (PMID 37676925)
- [Selenium co-treated with Zinc] inhibits the reaction [[[the compound co-treated with Cadmium co-treated with Mercury co-treated with Arsenic] results in increased lipid oxidation] which results in increased abundance of Malondialdehyde], in Liver (PMID 37676925)
- Selenium inhibits the reaction [[[the compound co-treated with Cadmium co-treated with Mercury co-treated with Arsenic] results in increased lipid oxidation] which results in increased abundance of Malondialdehyde], in Liver (PMID 37676925)
- Zinc inhibits the reaction [[[the compound co-treated with Cadmium co-treated with Mercury co-treated with Arsenic] results in increased lipid oxidation] which results in increased abundance of Malondialdehyde], in Liver (PMID 37676925)
- [lead acetate results in increased abundance of the compound] which results in decreased locomotion involved in locomotory behavior (PMID 35398025)
- the compound results in decreased maintenance of blood-brain barrier, in Brain (PMID 24431214)
- the compound affects maintenance of cell number, in Embryo, Mammalian, Hippocampus, Astrocytes, Cells, Cultured (PMID 30950269)
- [the compound co-treated with Quinolinic Acid] affects maintenance of cell number, in Embryo, Mammalian, Hippocampus, Neurons, Cells, Cultured (PMID 30950269)
- [the compound co-treated with Quinolinic Acid] affects maintenance of cell number, in Embryo, Mammalian, Hippocampus, Astrocytes, Cells, Cultured (PMID 30950269)
- Memantine inhibits the reaction [the compound affects maintenance of cell number], in Embryo, Mammalian, Hippocampus, Astrocytes, Cells, Cultured (PMID 30950269)
- Memantine inhibits the reaction [[the compound co-treated with Quinolinic Acid] affects maintenance of cell number], in Embryo, Mammalian, Hippocampus, Neurons, Cells, Cultured (PMID 30950269)
- Memantine inhibits the reaction [[the compound co-treated with Quinolinic Acid] affects maintenance of cell number], in Embryo, Mammalian, Hippocampus, Astrocytes, Cells, Cultured (PMID 30950269)
- [Ascorbic Acid co-treated with Zinc] inhibits the reaction [the compound results in increased membrane lipid catabolic process], in Liver (PMID 20025841)
- Ascorbic Acid inhibits the reaction [the compound results in increased membrane lipid catabolic process], in Liver (PMID 20025841)
- the compound results in increased membrane lipid catabolic process, in Liver (PMID 10928693, 20025841)
- the compound results in increased membrane lipid catabolic process, in Kidney (PMID 10928693)
- Thiamine inhibits the reaction [the compound results in increased membrane lipid catabolic process], in Liver (PMID 10928693)
- Thiamine inhibits the reaction [the compound results in increased membrane lipid catabolic process], in Kidney (PMID 10928693)
- Zinc inhibits the reaction [the compound results in increased membrane lipid catabolic process], in Liver (PMID 20025841)
- [Aluminum co-treated with the compound co-treated with Mercury co-treated with Manganese] affects memory (PMID 37415728)
- [HDAC1 protein co-treated with HDAC2 protein] inhibits the reaction [the compound results in decreased memory], in Hippocampus (PMID 29301062)
- [lead acetate results in increased abundance of the compound] which affects memory (PMID 39947421)
- [lead acetate results in increased abundance of the compound] which results in decreased memory (PMID 33978298, 35367965)
- [lead acetate results in increased abundance of the compound] which results in decreased memory, in Hippocampus (PMID 36652739)
- the compound affects memory (PMID 33223335, 37244597)
- [the compound co-treated with Dietary Fats] affects memory (PMID 37244597)
- the compound results in decreased memory, in Hippocampus (PMID 29301062)
- Resveratrol inhibits the reaction [[lead acetate results in increased abundance of the compound] which results in decreased memory] (PMID 33978298)
- [Zinc co-treated with Copper co-treated with Manganese co-treated with Potassium Dichromate co-treated with Nickel co-treated with Cadmium co-treated with the compound co-treated with Mercury] affects memory (PMID 30090589)
- 5,7,3',4'-tetramethylluteolin inhibits the reaction [[lead acetate affects metal ion homeostasis] which results in increased abundance of the compound], in Cerebral Cortex (PMID 32208856)
- [lead acetate affects metal ion homeostasis] which results in increased abundance of the compound, in Cerebral Cortex (PMID 32208856)
- [lead acetate results in decreased metal ion homeostasis] which results in increased abundance of the compound, in Cerebral Cortex (PMID 29452138)
- [lead acetate results in decreased metal ion homeostasis] which results in increased abundance of the compound, in Blood (PMID 29452138)
- Deferoxamine inhibits the reaction [[lead acetate results in increased abundance of the compound] which results in decreased mitochondrion organization], in Cochlea, Spiral Ganglion, Neurons, Cells, Cultured, Mitochondria (PMID 39276841)
- ferrostatin-1 inhibits the reaction [[lead acetate results in increased abundance of the compound] which results in decreased mitochondrion organization], in Cochlea, Spiral Ganglion, Neurons, Cells, Cultured, Mitochondria (PMID 39276841)
- [lead acetate results in increased abundance of the compound] which results in decreased mitochondrion organization, in Hippocampus, Neurons (PMID 30905827)
- [lead acetate results in increased abundance of the compound] which results in decreased mitochondrion organization, in Choroid Plexus, Epithelial Cells, Cell Line, Transformed, Mitochondria (PMID 36642386)
- [lead acetate results in increased abundance of the compound] which results in decreased mitochondrion organization, in Cochlea, Spiral Ganglion, Neurons, Cells, Cultured, Mitochondria (PMID 39276841)
- the compound affects mitotic cell cycle process, in Astrocytes, Cells, Cultured (PMID 20020935)
- [the compound affects mitotic cell cycle process] which results in increased mitotic G1 phase, in Astrocytes, Cells, Cultured (PMID 20020935)
- [Zinc co-treated with Copper co-treated with Manganese co-treated with Potassium Dichromate co-treated with Nickel co-treated with Cadmium co-treated with the compound co-treated with Mercury] affects monoatomic ion homeostasis, in Serum (PMID 30090589)
- [[Zinc co-treated with Copper co-treated with Manganese co-treated with Potassium Dichromate co-treated with Nickel co-treated with Cadmium co-treated with the compound co-treated with Mercury] affects monoatomic ion homeostasis] which affects the abundance of Chlorides, in Serum (PMID 30090589)
- [[Zinc co-treated with Copper co-treated with Manganese co-treated with Potassium Dichromate co-treated with Nickel co-treated with Cadmium co-treated with the compound co-treated with Mercury] affects monoatomic ion homeostasis] which affects the abundance of Sodium, in Serum (PMID 30090589)
- [[Zinc co-treated with Copper co-treated with Manganese co-treated with Potassium Dichromate co-treated with Nickel co-treated with Cadmium co-treated with the compound co-treated with Mercury] affects monoatomic ion homeostasis] which results in decreased abundance of Calcium, in Serum (PMID 30090589)
- [[Zinc co-treated with Copper co-treated with Manganese co-treated with Potassium Dichromate co-treated with Nickel co-treated with Cadmium co-treated with the compound co-treated with Mercury] affects monoatomic ion homeostasis] which results in decreased abundance of Iron, in Serum (PMID 30090589)
- [[Zinc co-treated with Copper co-treated with Manganese co-treated with Potassium Dichromate co-treated with Nickel co-treated with Cadmium co-treated with the compound co-treated with Mercury] affects monoatomic ion homeostasis] which results in increased abundance of Phosphorus, in Serum (PMID 30090589)
- Ascorbic Acid inhibits the reaction [[lead acetate results in increased abundance of the compound] which results in decreased NADH dehydrogenase activity], in Cerebellum, Synaptosomes (PMID 32407874)
- [lead acetate results in increased abundance of the compound] which results in decreased NADH dehydrogenase activity, in Cerebellum, Synaptosomes (PMID 32407874)
- 2-acetylphenothiazine inhibits the reaction [the compound results in increased NAD(P)H oxidase H2O2-forming activity], in Aorta, Myocytes, Smooth Muscle, Cells, Cultured (PMID 25596430)
- Celecoxib inhibits the reaction [the compound results in increased NAD(P)H oxidase H2O2-forming activity], in Aorta, Myocytes, Smooth Muscle, Cells, Cultured (PMID 25596430)
- the compound results in increased NAD(P)H oxidase H2O2-forming activity, in Aorta, Myocytes, Smooth Muscle, Cells, Cultured (PMID 25596430)
- rofecoxib inhibits the reaction [the compound results in increased NAD(P)H oxidase H2O2-forming activity], in Aorta, Myocytes, Smooth Muscle, Cells, Cultured (PMID 25596430)
- tempol inhibits the reaction [the compound results in increased NAD(P)H oxidase H2O2-forming activity], in Aorta, Myocytes, Smooth Muscle, Cells, Cultured (PMID 25596430)
- [lead acetate results in increased abundance of the compound] which results in increased negative regulation of dendritic spine development, in CA1 Region, Hippocampal, Neurons, Dendrites (PMID 29476096)

Compound: Lead (MeSH D007854)
